Organism: Homo sapiens

Regulation collected from pathway and interaction resources:
PLK1 (Serine/threonine-protein kinase PLK1) acts on [this gene product] [HPRD, PhosphoPoint, SPIKE; PMID 11205743, 16189514]
IRF1 (Interferon regulatory factor 1) activates [this gene product] [SPIKE; PMID 19129219]
Signalling regulators without a cited paper, each activates [this gene product]: CAMKK1, CSNK1E, DYRK2, IRAK3, MAPKAPK5, NEK2, NPR2, PRKAA2, RPS6KA4, STK16, STK17A, STK40, SYK, TGFBR2, TNNI3K [Wang]; PRKCZ [PhosphoNetworks, Wang]
Signalling regulators without a cited paper, each inhibits [this gene product]: SNCA [Wang]
Small molecules without a cited paper, each acts on [this gene product]: 11556711, 25183872, 387447 [CancerDrugsDB]
Binding partners, no direction known: ADRM1 [SPIKE, Wang; PMID 16990800]; HSPB1 [Lit-BM-17, Wang; PMID 25277244]; POMP [HINT, Wang; PMID 17948026, 35271311, 38600324]; PSMA1 [HINT, Lit-BM-17, Macrophage, SPIKE, Wang; PMID 14733938, 15225636, 17948026, 25599644, 27791164, 33961781, 38600324, 12376572, 26186194, 9419215, 16713569]; PSMA2 [HINT, HPRD, IntAct, Lit-BM-17, Macrophage, SPIKE, Wang; PMID 12376572, 14733938, 15887188, 17948026, 25599644, 26133119, 27342858, 27428775, 27465334, 27493187, 27791164, 28292943, 28541292, 29167449, 29636472, 30479383, 31283222, 31292253, 31473102, 32134919, 32783951, 33961781, 34045234, 34228444, 34548400, 34702852, 34711951, 35264557, 35271311, 35477760, 35858375, 38097652, 38600324, 16759355, 19193609, 9419215, 17145710]; PSMA3 [HINT, HPRD, HuRI, IntAct, Lit-BM-17, Macrophage, SPIKE, Wang; PMID 17948026, 25599644, 26133119, 27342858, 27428775, 27493187, 27791164, 28292943, 28541292, 29167449, 29636472, 30479383, 31283222, 31292253, 31473102, 32134919, 32783951, 34045234, 34228444, 34548400, 34702852, 34711951, 35264557, 35477760, 35858375, 38097652, 38600324, 9451443, 16169070, 25416956, 32296183, 17189198, 9311996, 9419215, 14733938, 16713569]; PSMA4 [HINT, HPRD, IntAct, Macrophage, SPIKE, Wang; PMID 15225636, 17948026, 19581590, 25599644, 26133119, 27342858, 27428775, 27493187, 27791164, 28292943, 28541292, 29167449, 29636472, 30479383, 31283222, 31292253, 31473102, 32134919, 32783951, 34045234, 34228444, 34548400, 34702852, 34711951, 35271311, 35477760, 35858375, 38097652, 38600324, 9419215]; PSMA5 [HINT, Macrophage, Wang; PMID 17948026, 25599644, 33961781, 34711951, 35271311, 9419215]; PSMA7 [HINT, HPRD, IntAct, Lit-BM-17, Macrophage, SPIKE, Wang; PMID 14733938, 15225636, 17948026, 26657688, 28292943, 33961781, 35271311, 9419215, 17145710]; PSMB1 [HINT, Macrophage, Wang; PMID 17948026, 33961781, 35271311, 9419215]; PSMB10 [HINT, Macrophage, Wang; PMID 29167449, 31283222, 34045234, 34228444, 9419215]; PSMB2 [HINT, Macrophage, Wang; PMID 17948026, 33961781, 35271311, 35858375, 9419215]; PSMB3 [HINT, Macrophage, Wang; PMID 17948026, 33961781, 9419215]; PSMB4 [HINT, Macrophage, Wang; PMID 17948026, 33961781, 9419215]; PSMB5 [Lit-BM-17, Macrophage, Wang; PMID 17948026, 9419215]; PSMB6 [HINT, Lit-BM-17, Macrophage, Wang; PMID 17948026, 25599644, 26133119, 27342858, 27428775, 27493187, 27791164, 28292943, 28541292, 29636472, 30479383, 31292253, 31473102, 32134919, 32783951, 34548400, 34702852, 34711951, 35264557, 35477760, 35858375, 38097652, 38600324, 9419215]; PSMB7 [HINT, Macrophage, Wang; PMID 17948026, 25599644, 26133119, 27342858, 27428775, 27493187, 27791164, 28292943, 28541292, 29636472, 30479383, 31292253, 31473102, 32134919, 32783951, 33961781, 34548400, 34702852, 34711951, 35264557, 35477760, 35858375, 38097652, 38600324, 9419215]; PSMB8 [HINT, Macrophage, Wang; PMID 17948026, 33961781, 9419215]; PSMB9 [HINT, Macrophage, Wang; PMID 29167449, 30833792, 31283222, 33961781, 34045234, 34228444, 9419215]; PSMC1 [Macrophage, Wang; PMID 15653075, 9620878, 9741626]; PSMC2 [HINT, Macrophage, Wang; PMID 35271311, 15653075, 9620878, 9741626]; PSMC3 [HINT, Macrophage, Wang; PMID 29636472, 32783951, 35271311, 15653075, 9620878, 9741626]; PSMC4 [HINT, Macrophage, Wang; PMID 27342858, 27428775, 27791164, 28292943, 28541292, 29636472, 30479383, 32783951, 35271311, 35477760, 35858375, 15653075, 9620878, 9741626]; PSMC5 [HINT, Macrophage, Wang; PMID 27342858, 27791164, 35271311, 35477760, 15653075, 9620878, 9741626]; PSMC6 [HINT, Macrophage, Wang; PMID 27342858, 27428775, 27791164, 28292943, 28541292, 29636472, 30479383, 32783951, 35477760, 35858375, 15653075, 9620878, 9741626]; PSMD1 [Macrophage, Wang; PMID 15653075, 9620878, 9741626]; PSMD11 [Macrophage, Wang; PMID 15653075, 9620878, 9741626]; PSMD12 [HINT, Wang; PMID 27791164, 28292943, 29636472, 30479383, 32783951, 35271311, 35477760, 35858375]; PSMD13 [HINT, Macrophage, SPIKE, Wang; PMID 17353931, 35271311, 15653075, 9620878, 9741626]; PSMD2 [Macrophage, Wang; PMID 15653075, 9620878, 9741626]
Binding partners, no direction known: PSMD3 [HINT, HuRI, IntAct, Macrophage, Wang; PMID 35271311, 32296183, 15653075, 9620878, 9741626]; PSMD4 [HINT, Macrophage, SPIKE, Wang; PMID 16990800, 35271311, 15653075, 9620878, 9741626]; PSMD5 [Macrophage, Wang; PMID 15653075, 9620878, 9741626]; PSMD6 [HINT, Macrophage, SPIKE, Wang; PMID 17353931, 35271311, 15653075, 9620878, 9741626, 17145710]; PSMD7 [Macrophage, Wang; PMID 15653075, 9620878, 9741626]; PSMD8 [Macrophage, Wang; PMID 15653075, 9620878, 9741626]; PSME1 [HINT, Macrophage, Wang; PMID 35271311, 35858375, 15653075]; PSME2 [HINT, Macrophage, Wang; PMID 35858375, 15653075]; PSME4 [HINT, Wang; PMID 31473102, 32134919, 35271311, 35858375]; UCHL5 [HINT, IntAct, SPIKE, Wang; PMID 16990800, 18922472, 19490896, 35271311]

Intercellular roles and location: intracellular

Target: PSMA6
Identifier: P60900
Protein name: Proteasome subunit alpha type-6